Caption: Pathway of formation of succinate, acetate, and amino acids from [1-13C]glucose. EMP, Embden Meyerhof Parnas pathway. Reaction I, GLDH; reaction III, ADH; reaction V, glutamate-pyruvate transaminase; reaction VI, glutamate-OAA transaminase. Symbols: , 13C enrichment obtained via forward pathway; ▴, 13C enrichment obtained after reversion of the succinate synthesis pathway.
Paper: Interactions between Carbon and Nitrogen Metabolism in Fibrobacter succinogenes S85: a 1H and 13C Nuclear Magnetic Resonance and Enzymatic Study. Christelle Matheron, et al. Appl Environ Microbiol. 1999 May;65(5):1941-1948. PMC91281, F5
Pathway figure: Pathway of formation of succinate, acetate, and amino acids from [1-13C]glucose
